Regulon: XylR regulon
Organism: Enterococcus faecalis V583
Source: RegPrecise 3
Regulator type: Transcription factor
Regulation mode: repressor
Size: 8 genes in 2 operons
Method: comparative genomics reconstruction; positions are relative to the first gene's start codon
Biological process: Xylose utilization
Effector: Xylose
Regulator family: ROK
Regulator locus tag: EF0550
Regulog: XylR - Enterococcaceae

Regulated operons:
- xylR. Sites: GTTTTCACGATAAACTAATTAAC at -231 (score 4.9); GTTAGCACGTTAAACTAATTAAT at -159 (score 6.1). Genes: xylR (EF0550): Xylose repressor XylR, ROK family.
- xylS-EF0552-EF0553-EF0554-EF0555-xylA-xylB. Sites: ATTAATTAGTTTAACGTGCTAAC at -230 (score 6.1); GTTAATTAGTTTATCGTGAAAAC at -158 (score 4.9). Genes: xylS (EF0551): Alpha-xylosidase (EC 3.2.1.-); EF0552: Phosphotransferase system for xylose-containing disaccharide, EIIC component; EF0553: Phosphotransferase system for xylose-containing disaccharide, EIID component; EF0554: Phosphotransferase system for xylose-containing disaccharide, EIIB component; EF0555: Phosphotransferase system for xylose-containing disaccharide, EIIA component; xylA (EF0556): Xylose isomerase (EC 5.3.1.5); xylB (EF0557): Xylulose kinase (EC 2.7.1.17).
